Notch3 (MGI:MGI:99460)
Organism: Mus musculus
Type: Gene Ontology causal activity model

Annotated activities:
- Notch3 acts causally upstream of or within positive regulation of transcription by RNA polymerase II [mutant phenotype: PMID 23117660]
- Notch3 acts causally upstream of or within neuron fate commitment (results in commitment to CNS neuron (sensu Vertebrata)) [genetic interaction: PMID 16120638]
- Notch3 acts causally upstream of or within negative regulation of transcription by RNA polymerase II [mutant phenotype: PMID 23117660]
- Notch3 acts causally upstream of or within negative regulation of neuron differentiation (occurs in lung) [mutant phenotype: PMID 15064243]
- Notch3 acts causally upstream of or within artery morphogenesis [mutant phenotype: PMID 23117660]
- Notch3 acts causally upstream of or within forebrain development (results in development of corpus striatum) [genetic interaction: PMID 16120638]
- Notch3 acts causally upstream of or within negative regulation of cell differentiation (occurs in lung) [mutant phenotype: PMID 15064243]
- Notch3 has protein binding; input Rbpj [physical interaction: PMID 9111338]
Other statements:
- Notch3 (located in plasma membrane (part of epidermis suprabasal layer)) [direct assay: PMID 17079689]
- Notch3 (part of signaling receptor complex) [sequence orthology: PMID 23382219]